MNXR192244: AMP,sulfite:acceptor oxidoreductase (adenosine-5'-phosphosulfate-forming)

Reaction: adenosine 5'-phosphosulfate (MNXM1103086) + FADH2 (MNXM1105762) = FAD (MNXM1364149) + sulfite (MNXM726339) + AMP (MNXM728294)
Mass and charge balanced.
Compounds:
- adenosine 5'-phosphosulfate (MNXM1103086; chebi:58243), C10H12N5O10PS, charge -2, SMILES NC1=NC=NC2=C1N=CN2[C@@H]1O[C@H](COP(=O)([O-])OS(=O)(=O)[O-])[C@@H](O)[C@H]1O
- FADH2 (MNXM1105762; chebi:58307), C27H33N9O15P2, charge -2, SMILES CC1=CC2=C(C=C1C)N(C[C@H](O)[C@H](O)[C@H](O)COP(=O)([O-])OP(=O)([O-])OC[C@H]1O[C@@H](N3C=NC4=C3N=CN=C4N)[C@H](O)[C@@H]1O)C1=C(N2)C(=O)NC(=O)N1
- FAD (MNXM1364149; chebi:57692), C27H33N9O15P2, charge 0, SMILES CC1=CC2=C(C=C1C)N(C[C@H](O)[C@H](O)[C@H](O)COP(=O)(O)OP(=O)(O)OC[C@H]1O[C@@H](N3C=NC4=C3N=CN=C4N)[C@H](O)[C@@H]1O)C1=NC(=O)NC(=O)C1=N2
- sulfite (MNXM726339; chebi:17359), O3S, charge -2, SMILES O=S([O-])[O-]
- AMP (MNXM728294; chebi:456215), C10H12N5O7P, charge -2, SMILES NC1=NC=NC2=C1N=CN2[C@@H]1O[C@H](COP(=O)([O-])[O-])[C@@H](O)[C@H]1O
EC numbers: 1.8.99.2 (adenylyl-sulfate reductase)

The same reaction in each source database:
- KEGG R08553 (AMP,sulfite:acceptor oxidoreductase (adenosine-5'-phosphosulfate-forming)): AMP + Sulfite + FAD <=> Adenylyl sulfate + FADH2
- ModelSEED rxn11934 (AMP,sulfite:acceptor oxidoreductase (adenosine-5'-phosphosulfate-forming); (adenosine-5'-phosphosulfate-forming); AMP,sulfite:(FAD) oxidoreductase; AMP,sulfite:acceptor oxidoreductase; R08553): FAD + AMP + H+ + Sulfite = APS + FADH2
- VMH AMPSO3OX: 2 h + Flavin adenine dinucleotide oxidized + AMP + Sulfite => Flavin adenine dinucleotide reduced + 5-adenylyl sulfate(2-)
- VMH AMPSO3OXi: 2 h + Flavin adenine dinucleotide oxidized + AMP + Sulfite => Flavin adenine dinucleotide reduced + 5-adenylyl sulfate(2-)
